Cd24a: innate immunity interactions
Curated in InnateDB. Organism: Mus musculus.

Nfat5 physically associates with Cd24a promoter (physical association; Cd24a DNA). chromatin immunoprecipitation assay, T cell, PMID 21037089